Models for death of ΔrecG ΔuvrD cells
RecQ-dependent death-by-recombination in cells lacking RecG and UvrD. Natalie C. Fonville, et al. DNA Repair (Amst). ;9(4):403-413. PMC2846991, Fig. 6

Models for death of ΔrecG ΔuvrD cells. DNA damage arises from replication errors (mismatches) which are recognized and processed by MutSLH or from other sources. In the presence of UvrD, MMR can be completed to give intact dsDNA. In the absence of UvrD, the damaged DNA is processed by homologous recombination proteins. RecQ and RecJ may function together at this stage to create ssDNA gaps which are substrates for RecF, O and RecA, which can promote both the induction of SOS and the initiation of recombination (formation of IRIs). IRIs are then resolved in multiple pathways, primarily through the action of RuvABC, but also via the action of RecG. Both the persistence of unresolved IRIs and the SOS response can lead to loss of viability (death.) RecG might branch migrate D-loops or IRIs to contribute to their elimination. RecQ might either promote the formation of ssDNA required for IRI formation or inhibit an alternative resolution pathway to Ruv and RecG. Blue and Red circles represent dsDNA.

Automatic matches of the figure's words to Homo sapiens gene names (unchecked): SOS1, RAD51, SOS2
